A biochemical reaction

## Equation
cis-2,3-Dihydro-2,3-dihydroxy-4'-chlorobiphenyl + NAD+ <=> 2,3-Dihydroxy-4'-chlorobiphenyl + NADH + H+

## Compounds
* NAD+ (C00003, C21H28N7O14P2)
* NADH (C00004, C21H29N7O14P2)
* H+ (C00080, H)
* cis-2,3-Dihydro-2,3-dihydroxy-4'-chlorobiphenyl (C06585, C12H11ClO2)
* 2,3-Dihydroxy-4'-chlorobiphenyl (C06586, C12H9ClO2)

## Substrate-product pairs
* NAD+ / NADH (RC00001)
* cis-2,3-Dihydro-2,3-dihydroxy-4'-chlorobiphenyl / 2,3-Dihydroxy-4'-chlorobiphenyl (RC00534)

## Pathways
* Dioxin degradation (map00621)
* Metabolic pathways (map01100)
* Microbial metabolism in diverse environments (map01120)
* Degradation of aromatic compounds (map01220)

## Modules
* Biphenyl degradation, biphenyl => 2-oxopent-4-enoate + benzoate (M00543)

The reaction described above: cis-2,3-dihydro-2,3-dihydroxy-4'-chlorobiphenyl:NAD+ oxidoreductase
KEGG reaction R05241

## Enzymes
* cis-2,3-dihydrobiphenyl-2,3-diol dehydrogenase (EC 1.3.1.56)

## Orthologs
* cis-2,3-dihydrobiphenyl-2,3-diol dehydrogenase (bphB, K08690)
